# ZFX (zinc finger protein X-linked)

Organism: Homo sapiens
Source: OmniPath curated transcription factor targets

Targets, with the resources that list them (1):
- FBP1 (fructose-bisphosphatase 1): CollecTRI, SIGNOR; PMID 30616754
